Reaction: 2 NAD+ + Coenzyme A + Mevalonate <-> 2 NADH + 2 H+ + 3-Hydroxy-3-methylglutaryl-CoA (SABIO-RK)

Pseudomonas mevalonii: hydroxymethylglutaryl-CoA reductase (NADPH) (EC 1.1.1.34). Source: Inhibition of the class II HMG-CoA reductase of Pseudomonas mevalonii (PMID 15152097).
  NAD+ + Mevalonate + Coenzyme A => 3-Hydroxy-3-methylglutaryl-CoA + NADH + H+; inhibited by 2-Hydroxybutyrate; rate law Competitive inhibition; recombinant; pH 8, 37 °C; concentration(2-Hydroxybutyrate) 0 to 0.0025 M, concentration(Mevalonate) 6e-05 to 0.0005 M, Ki(2-Hydroxybutyrate) 0.0008 M, concentration(NAD+) 0.004 M, Km(Mevalonate) 0.00026 M, concentration(Coenzyme A) 0.002 M
  Mevalonate + NAD+ + Coenzyme A => 3-Hydroxy-3-methylglutaryl-CoA + NADH + H+; inhibited by Acetoacetate; rate law Competitive inhibition; recombinant; pH 8, 37 °C; concentration(NAD+) 0.004 M, concentration(Acetoacetate) 0 to 0.0025 M, concentration(Coenzyme A) 0.002 M, concentration(Mevalonate) 6e-05 to 0.0005 M, Km(Mevalonate) 0.00026 M, Ki(Acetoacetate) 0.003 M
  Mevalonate + Coenzyme A + NAD+ => 3-Hydroxy-3-methylglutaryl-CoA + H+ + NADH; inhibited by 3-Hydroxy-3-methylglutarate; rate law Competitive inhibition; recombinant; pH 8, 37 °C; Km(Mevalonate) 0.00026 M, concentration(Mevalonate) 6e-05 to 0.0005 M, concentration(NAD+) 0.004 M, concentration(Coenzyme A) 0.002 M, concentration(3-Hydroxy-3-methylglutarate) 0 to 0.05 M, Ki(3-Hydroxy-3-methylglutarate) 0.0045 M
  Coenzyme A + NAD+ + Mevalonate => NADH + 3-Hydroxy-3-methylglutaryl-CoA + H+; inhibited by 3-Hydroxybutyrate; rate law Competitive inhibition; recombinant; pH 8, 37 °C; concentration(3-Hydroxybutyrate) 0 to 0.1 M, Ki(3-Hydroxybutyrate) 0.035 M, concentration(Coenzyme A) 0.002 M, concentration(Mevalonate) 6e-05 to 0.0005 M, concentration(NAD+) 0.004 M, Km(Mevalonate) 0.00026 M
  H+ + 3-Hydroxy-3-methylglutaryl-CoA + NADH => Coenzyme A + NAD+ + Mevalonate; inhibited by Lovastatin; rate law Competitive inhibition; recombinant; pH 6.5, 37 °C; Ki(Lovastatin) 0.00053 M, concentration(Lovastatin) 0 to 0.026 M, concentration(NADH) 0.0005 M, concentration(3-Hydroxy-3-methylglutaryl-CoA) 0.0001 to 0.0005 M
  NADH + 3-Hydroxy-3-methylglutaryl-CoA + H+ => Mevalonate + NAD+ + Coenzyme A; inhibited by Lovastatin; rate law Noncompetitive inhibition; recombinant; pH 6.5, 37 °C; concentration(Mevalonate) 0.0005 M, concentration(Lovastatin) 0 to 0.026 M, concentration(NADH) 0.0001 to 0.0005 M, Ki(Lovastatin) 0.016 M
  Mevalonate + NAD+ + Coenzyme A => 3-Hydroxy-3-methylglutaryl-CoA + H+ + NADH; inhibited by Lovastatin; rate law Competitive inhibition; recombinant; pH 8, 37 °C; Ki(Lovastatin) 0.00028 M, concentration(Lovastatin) 0 to 0.026 M, concentration(Coenzyme A) 0.002 M, concentration(Mevalonate) 0.0001 to 0.0005 M, concentration(NAD+) 0.004 M, Km(Mevalonate) 0.00026 M
  Coenzyme A + NAD+ + Mevalonate => NADH + 3-Hydroxy-3-methylglutaryl-CoA + H+; inhibited by Lovastatin; rate law Noncompetitive inhibition; recombinant; pH 8, 37 °C; concentration(Mevalonate) 0.0005 M, Ki(Lovastatin) 0.035 M, concentration(Coenzyme A) 0.002 M, concentration(NAD+) 0.0001 to 0.0005 M, concentration(Lovastatin) 0 to 0.026 M
Pseudomonas mevalonii: hydroxymethylglutaryl-CoA reductase (EC 1.1.1.88), mvaA (P13702). Source: Identification of the catalytically important histidine of 3-hydroxy-3-methylglutaryl-coenzyme A reductase (PMID 1634543).
  NAD+ + Coenzyme A + Mevalonate => 3-Hydroxy-3-methylglutaryl-CoA + NADH + H+; recombinant; pH 8.1, 37 °C; concentration(Coenzyme A) 3.3e-05 to 0.000125 M, Km(NAD+) 0.00022 M, Vmax 0.0003 mol s^-1 g^-1, Km(Mevalonate) 0.00045 M, concentration(Mevalonate) 0.00033 to 0.001 M, Km(Coenzyme A) 5e-05 M, concentration(NAD+) 8e-05 to 0.001 M
  Mevalonate + NAD+ + Coenzyme A => 3-Hydroxy-3-methylglutaryl-CoA + NADH + H+
  Coenzyme A + Mevalonate + NAD+ => NADH + H+ + 3-Hydroxy-3-methylglutaryl-CoA
  NAD+ + Coenzyme A + Mevalonate => 3-Hydroxy-3-methylglutaryl-CoA + H+ + NADH
  Coenzyme A + Mevalonate + NAD+ => 3-Hydroxy-3-methylglutaryl-CoA + NADH + H+; recombinant; pH 11, 37 °C; Km(Coenzyme A) 0.00024 M, Vmax 0.0003383 mol s^-1 g^-1, concentration(Mevalonate) 0.00017 to 0.00067 M, concentration(Coenzyme A) 3.3e-05 to 0.0002 M, Km(Mevalonate) 0.00032 M, concentration(NAD+) 8e-05 to 0.001 M, Km(NAD+) 0.00015 M
  Mevalonate + Coenzyme A + NAD+ => 3-Hydroxy-3-methylglutaryl-CoA + H+ + NADH
Pseudomonas mevalonii: hydroxymethylglutaryl-CoA reductase (EC 1.1.1.88), mvaA (P13702). Source: Pseudomonas mevalonii 3-hydroxy-3-methylglutaryl-CoA reductase. Characterization and chemical modification (PMID 2681185).
  Mevalonate + Coenzyme A + NAD+ => NADH + H+ + 3-Hydroxy-3-methylglutaryl-CoA; rate law Michaelis-Menten; recombinant; pH 8.1, 37 °C; Vmax 0.0005217 ± 2.5e-05 mol s^-1 g^-1, concentration(Coenzyme A) 0.001 M, concentration(Mevalonate) 0 to 0.0037 M, Km(Mevalonate) 0.00022 ± 1e-05 M, concentration(NAD+) 0.003 M
  Mevalonate + NAD+ + Coenzyme A => H+ + NADH + 3-Hydroxy-3-methylglutaryl-CoA; rate law Michaelis-Menten; recombinant; pH 8.1, 37 °C; Km(NAD+) 0.00037 ± 2e-05 M, concentration(Coenzyme A) 0.001 M, Vmax 0.0005217 ± 2.5e-05 mol s^-1 g^-1, concentration(Mevalonate) 0.0037 M, concentration(NAD+) 0 to 0.003 M
  Coenzyme A + Mevalonate + NAD+ => 3-Hydroxy-3-methylglutaryl-CoA + NADH + H+; rate law Michaelis-Menten; recombinant; pH 8.1, 37 °C; Km(NAD+) 5e-05 ± 2e-06 M, concentration(Mevalonate) 0.0037 M, Vmax 0.0005217 ± 2.5e-05 mol s^-1 g^-1, concentration(NAD+) 0.003 M, concentration(Coenzyme A) 0 to 0.001 M
  NADH + 3-Hydroxy-3-methylglutaryl-CoA + H+ => Coenzyme A + NAD+ + Mevalonate; rate law Michaelis-Menten; recombinant; pH 8.1, 37 °C; concentration(NADH) 0.00048 M, concentration(3-Hydroxy-3-methylglutaryl-CoA) 0 to 0.001 M, Vmax 0.0004933 ± 3.667e-05 mol s^-1 g^-1, Km(3-Hydroxy-3-methylglutaryl-CoA) 0.0003 ± 4e-06 M
  3-Hydroxy-3-methylglutaryl-CoA + NADH + H+ => Coenzyme A + NAD+ + Mevalonate; rate law Michaelis-Menten; recombinant; pH 8.1, 37 °C; Vmax 0.0004933 ± 3.667e-05 mol s^-1 g^-1, Km(NADH) 0.00017 ± 1e-05 M, concentration(NADH) 0 to 0.00048 M, concentration(3-Hydroxy-3-methylglutaryl-CoA) 0.001 M
Pseudomonas mevalonii: hydroxymethylglutaryl-CoA reductase (EC 1.1.1.88), mvaA (P13702). Source: Purification and properties of 3-hydroxy-3-methylglutaryl coenzyme A reductase from Pseudomonas (PMID 4321764).
  Coenzyme A + Mevalonate + NAD+ => NADH + 3-Hydroxy-3-methylglutaryl-CoA + H+; pH 7.1, 30 °C; concentration(NAD+) 0.0029 M, Km(Coenzyme A) 3.9e-05 ± 9e-06 M, Km(NAD+) 0.00027 ± 5e-05 M, concentration(Mevalonate) 0 to 0.0029 M, concentration(Coenzyme A) 0.00057 M, Km(Mevalonate) 0.0003 ± 3e-05 M
  H+ + 3-Hydroxy-3-methylglutaryl-CoA + NADH => Coenzyme A + NAD+ + Mevalonate; pH 7.1, 30 °C; Km(NADH) 3.2e-05 ± 4e-06 M, concentration(NADH) 4.8e-06 to 0.000112 M, Km(3-Hydroxy-3-methylglutaryl-CoA) 5e-05 ± 7e-06 M, concentration(3-Hydroxy-3-methylglutaryl-CoA) 8e-06 to 0.000229 M
  Mevalonate + Coenzyme A + NAD+ => NADH + H+ + 3-Hydroxy-3-methylglutaryl-CoA; inhibited by 3-Hydroxy-3-methylglutarate; rate law Competitive inhibition; pH 7.1, 30 °C; concentration(Mevalonate) 0.00011 to 0.00286 M, concentration(3-Hydroxy-3-methylglutarate) 0 to 0.00286 M, Ki(3-Hydroxy-3-methylglutarate) 0.00022 M
  NADH + H+ + 3-Hydroxy-3-methylglutaryl-CoA => Coenzyme A + Mevalonate + NAD+; inhibited by 3-Hydroxy-3-methylglutarate; rate law Competitive inhibition; pH 7.1, 30 °C; concentration(3-Hydroxy-3-methylglutarate) 0 to 0.00286 M, concentration(NADH) 0.00029 M, concentration(3-Hydroxy-3-methylglutaryl-CoA) 5.7e-05 to 8.6e-05 M, Ki(3-Hydroxy-3-methylglutarate) 0.00393 M